MNXR148697: 5 Dehydro 4 deoxy D glucuronate ketol isomerase

Reaction: 3-deoxy-D-glycero-2,5-hexodiulosonate (MNXM1709) = 5-dehydro-4-deoxy-D-glucuronate (MNXM729033)
Mass and charge balanced.
Compounds:
- 3-deoxy-D-glycero-2,5-hexodiulosonate (MNXM1709; chebi:29071), C6H7O6, charge -1, SMILES O=C([O-])C(=O)C[C@H](O)C(=O)CO
- 5-dehydro-4-deoxy-D-glucuronate (MNXM729033; chebi:17117), C6H7O6, charge -1, SMILES O=C[C@H](O)[C@@H](O)CC(=O)C(=O)[O-]
EC numbers: 5.3.1.17 (5-dehydro-4-deoxy-D-glucuronate isomerase)

The same reaction in each source database:
- BiGG DKI (5 Dehydro 4 deoxy D glucuronate ketol isomerase): 4S  4 6 Dihydroxy 2 5 dioxohexanoate C6H7O6 = 5 Dehydro 4 deoxy D glucuronate C6H7O6
- KEGG R04383 (5-dehydro-4-deoxy-D-glucuronate ketol-isomerase): 5-Dehydro-4-deoxy-D-glucuronate <=> (4S)-4,6-Dihydroxy-2,5-dioxohexanoate
- MetaCyc 5.3.1.17-RXN: 5-dehydro-4-deoxy-D-glucuronate <=> 3-deoxy-D-glycero-2,5-hexodiulosonate
- Rhea 23896: 5-dehydro-4-deoxy-D-glucuronate = 3-deoxy-D-glycero-2,5-hexodiulosonate
- ModelSEED rxn42006: 5-keto-4-deoxyuronate = 2,5-Diketo-3-deoxy-D-gluconate
